Organism: multiple species (generic pathway)

Steps (the source gives no order; links and order are inferred where one step's product is used by another):

Step 1: Heterodimer association
Inputs: Complex (GDP/G-Protein/ H1) + histamine
Outputs: Complex (H1/histamine/ G-Protein/GDP)
Inhibited by: terfenadine (seldane) | loratadine (claritin)
Where:
  Complex (GDP/G-Protein/ H1) = complex of GDP, G-Protein, H1
  G-Protein: family of Homo sapiens GNG7, GNG4, GNB4, GNG8, GNG10, GNAQ, GNB5, GNB3, GNG5, GNA11, GNG2, GNG3, GNB2, GNA14, GNB1, GNG12, GNGT2; Anopheles gambiae AGAP005911, 1281667, AGAP005912, 1276580; Arabidopsis thaliana GB1; Aspergillus nidulans FGSC A4 sfaD; Bos taurus GNG3, GNG10, GNB2, GNAQ, GNB3, GNG12, GNG4, GNB4, GNG7, GNA11, GNB1, GNG5, GNGT2, GNG8, GNA14, GNG2; Branchiostoma floridae LOC118430472; Caenorhabditis elegans gpb-1, gpb-2, egl-30; Canis lupus familiaris A0A8I3PWP4, GNG8, LOC119877015, GNB1, GNG3, GNB4; Cryptococcus deneoformans JEC21 CND03830; Danio rerio gng7, gnb5a, gng5, gnb3b, gnaq, gnb3a, gnb1b, gngt2a, gna11b, gnb4a, gnb5b, gng3, gnb1a; Dictyostelium discoideum gpbA; Dictyostelium purpureum DICPUDRAFT_93216; Drosophila melanogaster Gbeta13F, Galphaq, Gbeta5, Gbeta76C; Gallus gallus GNB1, RCJMB04_22c19, GNB4, RCJMB04_23b22, GNG5; Ixodes scapularis Gbeta13F; Macaca mulatta GNG4, GNB3, GNG7, GNA14, GNA11, GNG12, GNB4, GNG5, GNG2, GNB1, GNB5; Monodelphis domestica LOC100011567, GNB1, LOC100011605, GNB3, GNB4, GNG10, A0A5F8GE23, GNG3, GNG8, GNA11, GNG4, GNG12; Mus musculus Gng8, Gnb5, Gng10, Gnb3, Gnaq, Gng2, Gna14, Gng12, Gnb4, Gnb2, Gnb1, Gng3, Gng5, Gng7, Gna11, Gng4, Gngt2; Neurospora crassa OR74A gnb-1; Ornithorhynchus anatinus GNB1, GNG7, GNG5, GNG2, GNG4, GNB4; Pan troglodytes GNG5, GNG4, GNAQ, GNG10, GNG3, GNB3, GNB5, GNB2, GNG12, GNA14, GNB4; Rattus norvegicus Gng12, Gnb3, Gng3, Gng5, Gnb1, Gna11, Gng7, Gna14, Gng8, Gnb2; Saccharomyces cerevisiae S288C STE4; Schizosaccharomyces pombe 972h- git5; Sclerotinia sclerotiorum 1980 UF-70 SS1G_03482; Xenopus tropicalis gng3, gng2, gng7
  H1: family of Homo sapiens HRH1; Bos taurus HRH1; Macaca mulatta HRH1; Mus musculus Hrh1; Pan troglodytes HRH1; Rattus norvegicus Hrh1
  Complex (H1/histamine/ G-Protein/GDP) = complex of GDP, G-Protein, histamine, H1
Next: step 2

Step 2: Dissociation
Inputs: GTP + Complex (H1/histamine/ G-Protein/GDP)
Outputs: GDP + Complex (GTP/G-Protein) {active} + Complex (H1/histamine)
Where:
  Complex (GTP/G-Protein) {active} = complex of G-Protein, GTP
  Complex (H1/histamine) = complex of H1, histamine
Next: step 3

Step 3: State transition
Inputs: PLC
Outputs: PLC {active}
Catalysed by: Complex (GTP/G-Protein) {active}
Where:
  PLC: family of Homo sapiens PLCG2, PLCL1, PLCB1, PLCG1, PLCE1, PLCD4, PLCB2, PLCD1, PLCB4, PLCZ1, PLCB3; Anopheles gambiae AGAP009115, AGAP029661, AGAP001936; Arabidopsis thaliana PLC5, PLC8, PLC4, PLC1, PLC7, PLC9, PLC2, PLC3; Bos taurus PLCG2, PLCB1, PLCL2, PLCG1, PLCD1, PLCL1; Caenorhabditis briggsae A0AAE9J6A1, A0AAE9EP99; Caenorhabditis elegans plc-1, plc-3, egl-8, plc-4, plc-2; Canis lupus familiaris PLCG2, PLCB3, PLCL1, PLCL2, PLCB4, PLCB1, PLCB2, PLCG1; Danio rerio plcg1; Dictyostelium discoideum plc; Drosophila melanogaster norpA, Plc21C, sl; Gallus gallus PLCB4, PLCL2; Macaca mulatta PLCB1, PLCD4, PLCG2, PLCB4, PLCD3, PLCG1, PLCZ1, PLCL1, PLCB2, PLCD1, PLCB3; Monodelphis domestica F6ZC55, PLCB1, F7E2P1, A0A5F8GMA6, PLCG1, PLCG2; Mus musculus Plce1, Plcg2, Plcg1, Plcb1, Plcd4, Plcl2, Plch1, Plcl1, Plcb3, Plcb2, Plcb4, Plcd1; Ornithorhynchus anatinus PLCL2, PLCB1; Oryza sativa Japonica Group Os07g0694000; Pan troglodytes PLCD1, PLCG1, PLCL2, PLCD4, PLCE1, PLCB1, PLCB2, PLCL1, PLCG2, PLCB4, PLCB3, PLCZ1; Rattus norvegicus Plch1, Plce1, Plcl2, Plcb1, Plcd4, Plcb4, Plcd1, Plcl1, Plcg1, Plcb2, Plcb3; Saccharomyces cerevisiae S288C PLC1; Schizosaccharomyces pombe 972h- plc1
Next: step 4

Step 4: Dissociation
Inputs: PIP2
Outputs: DAG + IP3
Catalysed by: PLC {active}
Next: step 7, step 5

Step 5: State transition
Inputs: IP3R
Outputs: IP3R {active}
Compartment: endoplasmic reticulum
Regulated by: IP3
Where:
  IP3R: family of Homo sapiens ITPR3, ITPR2, ITPR1; Anopheles gambiae AGAP006475; Bos taurus ITPR2, ITPR3, ITPR1; Caenorhabditis briggsae A0AAE9EWW3; Caenorhabditis elegans itr-1; Canis lupus familiaris ITPR3; Drosophila melanogaster Itpr; Gallus gallus ITPR2, ITPR1; Macaca mulatta ITPR1, ITPR2; Monodelphis domestica ITPR2, F6VQP7, A0A5F8H1Y0; Mus musculus Itpr2, Itpr3, Itpr1; Pan troglodytes ITPR3, ITPR1, ITPR2; Rattus norvegicus Itpr3, Itpr2, Itpr1; Xenopus tropicalis itpr1
Next: step 6

Step 6: Transport
Inputs: Ca2+ [endoplasmic reticulum]
Outputs: Ca2+
Positive regulators: IP3R {active} [endoplasmic reticulum]

Step 7: State transition
Inputs: PKC
Outputs: PKC {active}
Catalysed by: DAG
Where:
  PKC: family of Homo sapiens PRKCQ, PRKCA, PRKCB, PRKCD, PRKCG, PRKCH, PRKCI, PRKCE, PRKCZ; Anopheles gambiae AGAP012252, AGAP002748; Bos taurus PRKCG, PRKCH, PRKCZ, PRKCD, PRKCE, PRKCB, PRKCQ; Caenorhabditis briggsae A0AAE9D595; Caenorhabditis elegans pkc-2, tpa-1, pkc-3, pkc-1; Canis lupus familiaris PRKCD, PRKCH, PRKCZ, PRKCQ; Danio rerio prkchb, prkcq, prkcbb, prkcba, prkci, prkcda; Drosophila melanogaster aPKC, Pkcdelta, Pkc98E, inaC, Pkc53E; Gallus gallus PRKCE, PRKCD, PRKCI, PRKCZ; Macaca mulatta PRKCE, PRKCQ, PRKCA, PRKCG, PRKCB; Monodelphis domestica F6RA79, A0A5F8GDI8; Mus musculus Prkcq, Prkcd, Prkcb, Prkci, Prkch, Prkcz, Prkce, Prkca, Prkcg; Pan troglodytes PRKCA, PRKCH, PRKCB, PRKCE, PRKCI; Rattus norvegicus Prkcg, Prkcq, Prkci, Prkcd, Prkce, Prkch, Prkcz; Xenopus tropicalis prkcb

Participating genes (41): GNA11, GNA14, GNAQ, GNB1, GNB2, GNB3, GNB4, GNB5, GNG10, GNG12, GNG2, GNG3, GNG4, GNG5, GNG7, GNG8, GNGT2, HRH1, ITPR1, ITPR2, ITPR3, PLCB1, PLCB2, PLCB3, PLCB4, PLCD1, PLCD4, PLCE1, PLCG1, PLCG2, PLCL1, PLCZ1, PRKCA, PRKCB, PRKCD, PRKCE, PRKCG, PRKCH, PRKCI, PRKCQ, PRKCZ

Name of the pathway: Histamine H1 receptor mediated signaling pathway
PANTHER Pathway P04385

Outcomes:
- Muscle Contraction: positive regulators: Ca2+

No pathway definition